erythro-3-Hydroxy-L-aspartate (cpd02458) in ModelSEED biochemistry

formula C4H6NO5, charge -1, mass 148.0; SMILES [NH3+][C@H](C(=O)[O-])[C@@H](O)C(=O)[O-]; InChIKey YYLQUHNPNCGKJQ-NHYDCYSISA-M

Synonyms: (2S,3R)-2-azaniumyl-3-hydroxybutanedioate; (3R)-3-hydroxy-L-aspartate; (3R)-3-hydroxy-L-aspartate anion; erythro-3-hydroxy-aspartic acid; L-erythro-3-hydroxyaspartate; L-erythro-beta-hydroxyaspartate; erythro-3-Hydroxy-L-aspartic acid; erythro-3-Hydroxy-Ls-aspartate

KEGG C03961; MetaCyc CPD-655; ChEBI 58196

Consumed in:
- erythro-3-Hydroxy-L-aspartate => NH3 + Oxaloacetate (rxn00253, EC 4.3.1.20)
- erythro-3-Hydroxy-L-aspartate <=> Glycine + Glyoxalate (rxn00335, EC 4.1.3.14)